EC 3.1.1.3: triacylglycerol lipase (BRENDA) (part 8 of 23)
Reaction: triacylglycerol + H2O = diacylglycerol + a carboxylate

Protein in Geobacillus stearothermophilus: studied in [Kim 2000, Abada 2008]; L1 [Sharma 2001]; thermostable lipase [Kambourova 2003]; Q9L6D3 [Sinchaikul 2001]; Q3T5M2 (i.e. Bacillus stearothermophilus, strain TW1, isolated from a hot spring in China, gene lip2) [Li 2005]; O66015 [Abedi Karjiban 2009]
Reaction and mechanism in Geobacillus stearothermophilus: triacylglycerol + H2O = diacylglycerol + a carboxylate (enzyme contains an active site serine) [Sinchaikul 2001]
Natural substrates and products in Geobacillus stearothermophilus: tricaprylin + H2O -> dicaprylin + caprylate [Sinchaikul 2001]
Substrates and products in Geobacillus stearothermophilus: substrate is olive oil emulsion [Kim 2000]; 4-nitrophenyl caprylate + H2O -> 4-nitrophenol + caprylate (L1, best substrate) [Sharma 2001]; tributyrin + H2O -> dibutyrin + butyrate [Sharma 2001, Abada 2008]; 4-nitrophenyl acetate + H2O -> 4-nitrophenol + acetate [Kambourova 2003]; 4-nitrophenyl palmitate + H2O -> 4-nitrophenol + palmitate (best substrate) [Kambourova 2003]; DL-alpha-palmitin + H2O -> ? [Kambourova 2003]; DL-alpha-stearin + H2O -> ? [Kambourova 2003]; the enzyme also possesses esterase activity [Kambourova 2003]; olive oil + H2O -> ? (emulsion) [Kambourova 2003]; triacetin + H2O -> diacetin + acetate [Kambourova 2003]; tributyrin + H2O -> dibutyrin + butyrate (best substrate) [Kambourova 2003]; tricaprin + H2O -> dicaprin + capriate [Kambourova 2003]; trilaurin + H2O -> dilaurin + laurate [Kambourova 2003]; triolein + H2O -> diolein + oleate [Kambourova 2003]; tripalmitin + H2O -> dipalmitin + palmitate [Kambourova 2003]; tristearin + H2O -> distearin + stearate [Kambourova 2003]; Tween 80 + H2O -> ? (i.e. poly(oxyethylene) sorbitan monooleate) [Kambourova 2003]; 4-nitrophenyl caprylate + H2O -> 4-nitrophenol + caprylate [Sinchaikul 2001]; substrate specificity, overview [Sinchaikul 2001]; tricaprylin + H2O -> dicaprylin + caprylate (best substrate) [Sinchaikul 2001]
Metals and ions in Geobacillus stearothermophilus: Ca2+ (required for thermostability) [Kim 2000]; Ca2+ (10% stimulation at 5 mM) [Kambourova 2003]; Ca2+ (activates, recombinant enzyme) [Li 2005]; Fe2+ (activates, recombinant enzyme) [Li 2005]; Fe3+ (activates, recombinant enzyme) [Li 2005]; Mg2+ (activates, recombinant enzyme) [Li 2005]; Zn2+ (activates, recombinant enzyme) [Li 2005]; Ca2+ (contains one Ca2+ ion) [Abedi Karjiban 2009]; Zn2+ (contains one Zn2+ ion) [Abedi Karjiban 2009]
Activators (+) in Geobacillus stearothermophilus: sorbitol (50%, 30 min, 70°C, pH 8.5, 10% activation) [Kambourova 2003]
Inhibitors (-) in Geobacillus stearothermophilus: Co2+ (5 mM, 30 min, 70°C, pH 8.5, 65% inhibition) [Kambourova 2003]; Cu2+ (5 mM, 30 min, 70°C, pH 8.5, complete inhibition) [Kambourova 2003]; dithiothreitol (5 mM, 30 min, 70°C, pH 8.5, 25% inhibition) [Kambourova 2003]; Fe2+ (5 mM, 30 min, 70°C, pH 8.5, 90% inhibition) [Kambourova 2003]; Hg2+ (5 mM, 30 min, 70°C, pH 8.5, 55% inhibition) [Kambourova 2003]; Li+ (5 mM, 30 min, 70°C, pH 8.5, 15% inhibition) [Kambourova 2003]; Mg2+ (5 mM, 30 min, 70°C, pH 8.5, 25% inhibition) [Kambourova 2003]; Mn2+ (5 mM, 30 min, 70°C, pH 8.5, 25% inhibition) [Kambourova 2003]; no inhibition by iodoacetamide, K+, Na+ at 5 mM [Kambourova 2003]; N-bromosuccinimide (5 mM, 30 min, 70°C, pH 8.5, 55% inhibition) [Kambourova 2003]; p-chloromercuribenzoate (5 mM, 30 min, 70°C, pH 8.5, 70% inhibition) [Kambourova 2003]; PMSF (5 mM, 30 min, 70°C, pH 8.5, complete inhibition) [Kambourova 2003]; Zn2+ (5 mM, 30 min, 70°C, pH 8.5, 85% inhibition) [Kambourova 2003]; 1-hexandecanesulfonyl chloride (complete inhibition at 10 mM) [Sinchaikul 2001]; 2-mercaptoethanol (slight inhibition) [Sinchaikul 2001]; CHAPS (inhibits at 1%) [Sinchaikul 2001]; Cs+ (slight inhibition) [Sinchaikul 2001]; dithiothreitol [Sinchaikul 2001]; dodecanesulfonyl chloride [Sinchaikul 2001]; EDTA [Sinchaikul 2001]; Fe2+ (47% inhibition at 1 mM, 99.2% inhibition at 10 mM) [Sinchaikul 2001]; K+ (slight inhibition) [Sinchaikul 2001]; Li+ (slight inhibition) [Sinchaikul 2001]; Mn2+ (slight inhibition) [Sinchaikul 2001]; PMSF (strong inhibition at 10 mM) [Sinchaikul 2001]; SDS (inhibits at 0.1%) [Sinchaikul 2001]; sodium deoxycholate (inhibits at 1%) [Sinchaikul 2001]; Triton X-100 (inhibits at 1%) [Sinchaikul 2001]; Tween 20 (inhibits at 1%) [Sinchaikul 2001]; Zn2+ (65% inhibition at 1 mM, 98.4% inhibition at 10 mM) [Sinchaikul 2001]; Cu2+ (recombinant enzyme) [Li 2005]; Li+ (recombinant enzyme) [Li 2005]; Mn2+ (recombinant enzyme) [Li 2005]; no inhibition by EDTA, PMSF, 2-mercaptoethanol, PMSF, DTT, Tween 20, 3-[(3-cholamidopropyl)dimethylammonio]-1-propane sulfonic acid, or Triton X-100 [Li 2005]
KM in Geobacillus stearothermophilus: 0.33 mM for 4-nitrophenyl palmitate (pH 8.5, 60°C) [Kambourova 2003]
Specific activity in Geobacillus stearothermophilus: 1690 µmol/min/mg (purifed enzyme) [Kim 2000]; 11.9 µmol/min/mg (purified enzyme, substrate 4-nitrophenyl palmitate) [Kambourova 2003]; 811 µmol/min/mg (purified recombinant enzyme) [Sinchaikul 2001]
Localisation in Geobacillus stearothermophilus: extracellular [Kambourova 2003]
Subunits in Geobacillus stearothermophilus: x * 62500, SDS-PAGE [Kambourova 2003]; x * 43000-43209, recombinant enzyme, SDS-PAGE and mass spectrometry [Sinchaikul 2001]
Molecular weight in Geobacillus stearothermophilus: 43000 Da (gel filtration) [Kim 2000]; 62500 Da (x * 62500, SDS-PAGE) [Kambourova 2003]; 43000 Da (SDS-PAGE) [Abedi Karjiban 2009]
pH optimum in Geobacillus stearothermophilus: 9-10 (L1) [Sharma 2001]; 7.5-9 [Kambourova 2003]; 8.5 (recombinant enzyme) [Sinchaikul 2001]; 7-8 (recombinant enzyme) [Li 2005]
pH range in Geobacillus stearothermophilus: 7.5-10 [Sinchaikul 2001]
Temperature optimum in Geobacillus stearothermophilus: 68 °C (with olive oil as substrate) [Kim 2000]; 60-65 °C (L1) [Sharma 2001]; 75-80 °C [Kambourova 2003]; 55 °C (recombinant enzyme) [Sinchaikul 2001]; optimal growth temperature is 65°C [Li 2005]; 40 °C (recombinant enzyme) [Li 2005]
Temperature range in Geobacillus stearothermophilus: 55-90 °C [Kambourova 2003]; 45-65 °C [Sinchaikul 2001]
pI in Geobacillus stearothermophilus: 7.4 (isoelectric fosucing) [Kim 2000]
pH stability in Geobacillus stearothermophilus: 5-11 (stable, purified recombinant enzyme) [Li 2005]; 7-8 (most stable at pH 7-8, retains 80% of activity at pH 8) [Abada 2008]
Thermal stability in Geobacillus stearothermophilus: thermostability is increased by 8-10 degrees in presence of Ca2+ [Kim 2000]; 55 °C (30 min, thermostable enzyme) [Kim 2000]; 70 °C (inactivation within 13 min) [Kim 2000]; thermostable enzyme [Sharma 2001]; 70 °C (purified enzyme: half-life is 30 min, crude enzyme: half-life is 3 h) [Kambourova 2003]; 30-65 °C (highly stable) [Sinchaikul 2001]; 90 °C (stable up to, purified recombinant enzyme) [Li 2005]; 35-40 °C (the purified enzyme is stable at 35 and 40°C retaining 70% of activity) [Abada 2008]
Stability in Geobacillus stearothermophilus: Ca2+ ions stabilize the tertiary structure of the enzyme [Kim 2000]; Triton X-100 destabilizes the purified enzyme during storage at -20°C and -70°C [Kim 2000]; stable for 1 h at 37°C in 0.1% CHAPS and Triton X-100 [Sinchaikul 2001]
Organic solvents in Geobacillus stearothermophilus: Acetone (50%, 30 min, 70°C, pH 8.5, loss of 60% activity) [Kambourova 2003]; Butanol (50%, 30 min, 70°C, pH 8.5, complete loss of activity) [Kambourova 2003]; chloroform (50%, 30 min, 70°C, pH 8.5, complete loss of activity) [Kambourova 2003]; diethyl ether (50%, 30 min, 70°C, pH 8.5, complete loss of activity) [Kambourova 2003]; Ethanol (50%, 30 min, 70°C, pH 8.5, loss of 70% activity) [Kambourova 2003]; Glycerol (50%, 30 min, 70°C, pH 8.5, loss of 60% activity) [Kambourova 2003]; isopropanol (50%, 30 min, 70°C, pH 8.5, loss of 60% activity) [Kambourova 2003]; Methanol (50%, 30 min, 70°C, pH 8.5, loss of 20% activity) [Kambourova 2003]; n-hexane (50%, 30 min, 70°C, pH 8.5, loss of 85% activity) [Kambourova 2003]; sorbitol (50%, 30 min, 70°C, pH 8.5, 10% activation) [Kambourova 2003]; toluol (50%, 30 min, 70°C, pH 8.5, complete loss of activity) [Kambourova 2003]
Cloning in Geobacillus stearothermophilus: high-level expression in Escherichia coli BL21(DE3) [Kim 2000]; construction of a genetic library from genomic DNA, P1, DNA and amino acid sequence determination and analysis, expression in Escherichia coli M15 [Sinchaikul 2001]; DNA and amino acid sequence determination and analysis, expression of GST-tagged enzyme in Escherichia coli [Li 2005]
Purification in Geobacillus stearothermophilus: recombinant from Escherichia coli, to homogeneity [Kim 2000]; 19.25fold, from culture supernatant [Kambourova 2003]; recombinant enzyme, 18fold, to homogeneity in a one-step procedure [Sinchaikul 2001]; recombinant GST-tagged enzyme from Escherichia coli [Li 2005]; ammonium sulfate precipitation and Sephadex G200 gel filtration [Abada 2008]
Application in Geobacillus stearothermophilus: synthesis (synthesis of enantiopure compounds by chemo-, regio-, and stereoselective transformations, catalysation of hydrolysis of water-immiscible triglycerides at water-liquid interface, transesterifications) [Sharma 2001]; synthesis (possible industrial application of the enzyme in continuous processes due to effective immobilization on diverse materials, overview) [Kambourova 2003]
Names used in Geobacillus stearothermophilus: L1 lipase [Kim 2000, Abedi Karjiban 2009]; lipase [Sharma 2001, Kambourova 2003, Sinchaikul 2001, Li 2005]; LIP2 [Li 2005]; mesophilic lipase [Abada 2008]; triacylglycerol acylhydrolase [Abada 2008]

Protein in Pseudomonas sp.: Q9RBY1 (enzyme PML, contains the GXSXG motif) [Amada 2000]; studied in [Sharma 2001, Joseph 2008, Kuwahara 2008]; conatians a hyper-thermostable lipase [Rathi 2000]; Q9F0L9 (lipase LipA or PLS, gene lipA) [An 2003]
Reaction and mechanism in Pseudomonas sp.: triacylglycerol + H2O = diacylglycerol + a carboxylate (Ser207 is an active site serine) [Amada 2000]
Substrates and products in Pseudomonas sp.: 4-nitrophenyl acetate + H2O -> 4-nitrophenol + acetate [Amada 2000]; 4-nitrophenyl butyrate + H2O -> 4-nitrophenol + butyrate (low activity) [Amada 2000]; 4-nitrophenyl caprate + H2O -> 4-nitrophenol + caprate (high activity) [Amada 2000]; 4-nitrophenyl caproate + H2O -> 4-nitrophenol + caproate (high activity) [Amada 2000]; 4-nitrophenyl caprylate + H2O -> 4-nitrophenol + caprylate (high activity) [Amada 2000]; 4-nitrophenyl laurate + H2O -> 4-nitrophenol + laurate [Amada 2000, An 2003, Kuwahara 2008]; 4-nitrophenyl myristate + H2O -> 4-nitrophenol + myristate (high activity) [Amada 2000]; 4-nitrophenyl palmitate + H2O -> 4-nitrophenol + palmitate (high activity) [Amada 2000]; glyceryl triacetate + H2O -> glyceryl diacetate + acetic acid [Amada 2000]; glyceryl tributyrate + H2O -> glyceryl dibutyrate + butyric acid [Amada 2000]; glyceryl tricaproate + H2O -> glyceryl dicaproate + caproic acid [Amada 2000]; glyceryl tricaprylate + H2O -> glyceryl dicaprylate + caprylic acid [Amada 2000]; olive oil is utilized as substrate with high activity [Amada 2000]; enantioselective transesterification of 2-phenoxy-1-propanol [Sharma 2001]; tributyrin + H2O -> dibutyrin + butyrate [Sharma 2001]; castor oil + H2O -> ? (major acyl group is ricinoleic acid) [Rathi 2000]; coconut oil + H2O -> ? (major acyl group is palmitic acid) [Rathi 2000]; corn oil + H2O -> ? (major acyl groups are oleic acid and linoleic acid) [Rathi 2000]; groundnut oil + H2O -> ? (major acyl group is oleic acid) [Rathi 2000]; linseed oil + H2O -> ? (major acyl groups are oleic and linoleic acid) [Rathi 2000]; mustard oil + H2O -> ? (major acyl groups are erucic and oleic acid) [Rathi 2000]; neem oil + H2O -> ? (major acyl groups are palmitic, stearic and oleic acid) [Rathi 2000]; olive oil + H2O -> ? (best substrate, major acyl group is oleic acid) [Rathi 2000]; soybean oil + H2O -> ? (major acyl groups are oleic acid and linoleic acid) [Rathi 2000]; sunflower oil + H2O -> ? (major acyl group is linoleic acid) [Rathi 2000]; 4-nitrophenyl caprate + H2O -> 4-nitrophenol + caprate [An 2003]; 4-nitrophenyl myristate + H2O -> 4-nitrophenol + myristate [An 2003]; 4-nitrophenyl palmitate + H2O -> 4-nitrophenol + palmitate (best substrate) [An 2003]; 4-nitrophenyl stearate + H2O -> 4-nitrophenol + stearate [An 2003]; enzyme shows a preference for long-chain fatty acid triacylglyceride substrates [An 2003]; p-nitrophenyl caprate + H2O -> p-nitrophenol + caprate (highest activity with p-nitrophenyl caprate) [Joseph 2008]
Substrates and products in Pseudomonas sp.: olive oil + H2O -> ? [Kuwahara 2008]
Metals and ions in Pseudomonas sp.: Ca2+ (at least 12 Ca2+ are very tightly bound to one molecule of holoenzyme, which cannot be removed by dialysis but by EDTA treatment, absolutely required for activity, cannot be substituted by other divalent metal ions) [Amada 2000]; Ca2+ [An 2003]; Na+ [An 2003]; Ca2+ (contains three Ca2+-binding sites in the N-catalytic domain (Ca1-Ca3), the Ca2 site is required to make PML fully active, 10 mM required for activity) [Kuwahara 2008]
Inhibitors (-) in Pseudomonas sp.: chymotrypsin (partial proteolytic digestion of the recombinant enzyme) [Amada 2000]; EDTA (removal of bound Ca2+ ions inactivates the enzyme) [Amada 2000]; Co2+ (2 mM, pH 8.0) [An 2003]; Fe2+ (2 mM, pH 8.0) [An 2003]; Hg2+ (2 mM, pH 8.0) [An 2003]; Mg2+ (2 mM, pH 8.0) [An 2003]; Cu2+ (strong inhibition) [Joseph 2008]; Fe3+ (strong inhibition) [Joseph 2008]; Hg2+ (strong inhibition) [Joseph 2008]; Zn2+ (strong inhibition) [Joseph 2008]
Specific activity in Pseudomonas sp.: 3 µmol/min/mg (purified recombinant enzyme, substrate 4-nitrophenyl palmitate) [Amada 2000]; 6 µmol/min/mg (purified recombinant enzyme, substrate 4-nitrophenyl acetate) [Amada 2000]; 11 µmol/min/mg (purified recombinant enzyme, substrate 4-nitrophenyl butyrate) [Amada 2000]; 25 µmol/min/mg (purified recombinant enzyme, substrate 4-nitrophenyl myristate) [Amada 2000]; 30 µmol/min/mg (purified recombinant enzyme, substrate 4-nitrophenyl caproate) [Amada 2000]; 64 µmol/min/mg (purified recombinant enzyme, substrate 4-nitrophenyl caprylate) [Amada 2000]; 72 µmol/min/mg (purified recombinant enzyme, substrate 4-nitrophenyl laurate) [Amada 2000]; 110 µmol/min/mg (purified recombinant enzyme, substrate 4-nitrophenyl caprate) [Amada 2000]; 400 µmol/min/mg (purified recombinant enzyme, substrate triacetate) [Amada 2000]; 2500 µmol/min/mg (purified recombinant enzyme, substrate tricaprylate) [Amada 2000]; 2600 µmol/min/mg (purified recombinant enzyme, substrate tricaproate) [Amada 2000]; 2800 µmol/min/mg (purified recombinant enzyme, substrate olive oil) [Amada 2000]; 3600 µmol/min/mg (purified recombinant enzyme, substrate tributyrate) [Amada 2000]; 167 µmol/min/mg (partially purified enzyme) [Rathi 2000]; 36.3 µmol/min/mg (purified recombinant refolded enzyme, substrate 4-nitrophenyl palmitate) [An 2003]; 10 µmol/min/mg (mutant enzyme D157A, at 30°C, in 25 mM Tris-HCl (pH 7.5) in the presence of 10 mM CaCl2) [Kuwahara 2008]; 710 µmol/min/mg (mutant enzyme D275A, at 30°C, in 25 mM Tris-HCl (pH 7.5) in the presence of 10 mM CaCl2) [Kuwahara 2008]; 2500 µmol/min/mg (mutant enzyme D337A, at 30°C, in 25 mM Tris-HCl (pH 7.5) in the presence of 10 mM CaCl2) [Kuwahara 2008]; 2800 µmol/min/mg (wild type enzyme, at 30°C, in 25 mM Tris-HCl (pH 7.5) in the presence of 10 mM CaCl2) [Kuwahara 2008]
Localisation in Pseudomonas sp.: extracellular [Sharma 2001]
Variants in Pseudomonas sp.: S207A (site-directed mutagenesis, mutation of Ser207, located within the GXSXG motif of serine esterases, leads to inactivation of the enzyme) [Amada 2000]; D157A (mutant lacks the Ca2+ binding site Ca1, is as stable as the wild type enzyme but exhibits less than 0.4% lipase activity) [Kuwahara 2008]; D275A (mutant lacks the Ca2+ binding site Ca2, is less stable than the wild type protein by approximately 5°C in melting temperature, exhibits weak but significant lipase (25%) activity when compared with the wild type protein) [Kuwahara 2008]; D337A (mutant lacks the Ca2+ binding site Ca3, is less stable than the wild type protein by approximately 5°C in melting temperature but fully active (89% relative lipase activity)) [Kuwahara 2008]
Subunits in Pseudomonas sp.: monomer (1 * 66000, SDS-PAGE) [Amada 2000]; x * 33000, enzyme from strain KM1-56, SDS-PAGE, x * 30000, extracellular enzyme, SDS-PAGE [Sharma 2001]; x * 31000, recombinant refolded enzyme, SDS-PAGE [An 2003]
Molecular weight in Pseudomonas sp.: 66000 Da (1 * 66000, SDS-PAGE) [Amada 2000]; 68000 Da (gel filtration) [Amada 2000]; 30000 Da (x * 33000, enzyme from strain KM1-56, SDS-PAGE, x * 30000, extracellular enzyme, SDS-PAGE) [Sharma 2001]; 33000 Da (x * 33000, enzyme from strain KM1-56, SDS-PAGE, x * 30000, extracellular enzyme, SDS-PAGE) [Sharma 2001]; 31000 Da (x * 31000, recombinant refolded enzyme, SDS-PAGE) [An 2003]; 33700 Da [Joseph 2008]; 49900 Da [Joseph 2008]
pH optimum in Pseudomonas sp.: 7.5 (assay at) [Amada 2000]; 7-9 (extracellular enzyme) [Sharma 2001]; 11 [Rathi 2000]; 8 [An 2003, Joseph 2008]; 8-8.5 [Joseph 2008]
pH range in Pseudomonas sp.: 9-12 [Rathi 2000]
Temperature optimum in Pseudomonas sp.: 30 °C (assay at) [Amada 2000]; 45-60 °C (extracellular enzyme) [Sharma 2001]; 60 °C (strain KW1-56) [Sharma 2001]; 90 °C [Rathi 2000]; 50 °C [An 2003]; 35 °C [Joseph 2008]; 45 °C [Joseph 2008]
pI in Pseudomonas sp.: 4.4 [Amada 2000]; 4.5 (extracellular enzyme) [Sharma 2001]
pH stability in Pseudomonas sp.: 6-9 [Joseph 2008]
Thermal stability in Pseudomonas sp.: 60 °C (extracellular enzyme, stable up to) [Sharma 2001]; 60 °C (purified enzyme from strain KW1-56, 24 h, 96% remaining activity, thermostable enzyme) [Sharma 2001]; 90 °C (8 h 100% stable, 13 h loss of 50% activity, after 2 h at 90°C 30% activation is observed) [Rathi 2000]; 50 °C (stable, 90% remaining activity, 30 min) [An 2003]; 4 °C (enzyme is 60% active at 4°C) [Joseph 2008]; 5-35 °C [Joseph 2008]
Crystal structure in Pseudomonas sp.: mutant enzymes D157A and D337A, hanging drop vapour diffusion method, with 10% (w/v) polyethylene glycol 20 K, 0.2 M calcium acetate, 5 mM zinc acetate and 20% (v/v) ethylene glycol [Kuwahara 2008]
Cloning in Pseudomonas sp.: DNA sequence determination and analysis, overexpression in Escherichia coli, enzyme forms inclusion bodies [Amada 2000]; cloning of lipase gene lipA and its activator gene lipB, immediately downstream of lipA, DNA and amino acid sequences determination and analysis, overexpression of the insoluble protein in Escherichia coli BL21(DE3) with coexpression of lipB resulting in an active enzyme, enzyme expressed without lipB is not active [An 2003]; expressed in Escherichia coli [Joseph 2008, Kuwahara 2008]
Purification in Pseudomonas sp.: recombinant from overexpressing Escherichia coli [Amada 2000]; from strain KW1-56: 13.9fold, extracellular enzyme: 37fold to homogeneity [Sharma 2001]; partial, 6.8fold [Rathi 2000]; insoluble overexpressed recombinant enzyme from Escherichia coli, coeexpressed with activator LipB [An 2003]; DEAE cellulofine chromatography [Joseph 2008]; DEAE cellulose column chromatography [Joseph 2008]
Renaturation in Pseudomonas sp.: recombinant enzyme in inclusion bodies is solubilized by 8 M urea and refolded by removing urea in presence of Ca2+ [Amada 2000]; insoluble recombinant enzyme is solubilized by 8 M urea, purified and refolded by removing urea in presence of Ca2+ [An 2003]
Application in Pseudomonas sp.: synthesis (synthesis of enantiopure compounds by chemo-, regio-, and stereoselective transformations, catalysation of hydrolysis of water-immiscible triglycerides at water-liquid interface, transesterifications) [Sharma 2001]; biofuel production (conversion of degummed soybean oil to biodiesel fuel, synthesis of lipase-catalyzed biodiesel) [Joseph 2008]; detergent (detergents and cold water washing, production of alpha-butylglucoside lactate by transesterification for cosmetics) [Joseph 2008]; environmental protection (degradation of lipid wastes, bioremediation and bioaugumentation, removal of solid and water pollution by hydrocarbons, oils and lipids) [Joseph 2008]; food industry (protein polymerization and gelling in fish, improvement in food texture, flavor modification, production of fatty acids and interestrification of fats) [Joseph 2008]; synthesis (synthesis of arylaliphatic glycolipids, ethyl esterification of docosahexaenoic acid to ethyl docosahexaenoate, synthesis of citronellol laurate from citronellol and lauric acid, optically active ester synthesis, ester synthesis, desymmetrization and production of peracids, organic synthesis of chiral intermediates, synthesis of butyl caprylate in n-heptane, synthesis of butyl lactate by transesterification, synthesis of amide) [Joseph 2008]
Names used in Pseudomonas sp.: enzyme belongs to the lipase family I.3 [Amada 2000]; PML [Amada 2000]; lipase [Sharma 2001, Rathi 2000, An 2003]; the enzyme belongs to the lipase family I.1 [An 2003]; triacylglycerol acyl hydrolase [Joseph 2008]; PML (family I.3 lipase) [Kuwahara 2008]

Protein in Pseudomonas fluorescens: studied in [Sugiura 1977, Jไger 1995, Kojima 2003, MacKeith R.A.; McCague R.; Olivo H.F.; Roberts S.M.; Taylor S.J.; Xiong H. 1994, Kim 2005, Fernandez-Lorente 2007, Utsugi 2009, Sanfilippo 2008]; gene LIP [Duong 1994]; lipB68 (Q670W0) (isolated from soil samples of China, gene lipB68) [Luo 2006]
Natural substrates and products in Pseudomonas fluorescens: the enzyme is responsible for the spoilage of milk [Kim 2005]
Substrates and products in Pseudomonas fluorescens: trihexanoin + H2O -> hexanoic acid + ? [Sugiura 1977]; tripalmitin + H2O -> palmitic acid + ? [Sugiura 1977]; 1,2-dilauryl-rac-glycero-3-glutaric acid resorufinester + H2O -> ? [Jไger 1995]; 4-nitrophenyl palmitate + H2O -> 4-nitrophenol + palmitate [Jไger 1995, Fernandez-Lorente 2007]; substrate specificity of the recombinant extracellular enzyme overexpressed in Escherichia coli [Jไger 1995]; triolein + H2O -> diolein + oleate [Jไger 1995]; methyl butyrate + H2O -> methanol + butyrate [Kojima 2003]; methyl caprate + H2O -> methanol + caprate (best substrate) [Kojima 2003]; methyl caproate + H2O -> methanol + caproate [Kojima 2003]; methyl caprylate + H2O -> methanol + caprylate [Kojima 2003]; methyl icosanoate + H2O -> methanol + icosanoate [Kojima 2003]; methyl laurate + H2O -> methanol + laurate [Kojima 2003]; methyl linoleate + H2O -> methanol + linoleate [Kojima 2003]; methyl linolenate + H2O -> methanol + linolenate [Kojima 2003]; methyl myristate + H2O -> methanol + myristate [Kojima 2003]; methyl oleate + H2O -> methanol + oleate [Kojima 2003]; methyl palmitate + H2O -> methanol + palmitate [Kojima 2003]; methyl propionate + H2O -> methanol + propionate [Kojima 2003]; methyl stearate + H2O -> methanol + stearate [Kojima 2003]; substrate specificity overview, enzyme splits polyunsaturated fatty acid ester bonds, the enzyme preferably acts on short- to middle-chain length fatty acid simple methyl esters and triglycerides [Kojima 2003]; olive oil + H2O -> ? (emulsion) [Kojima 2003]; triacetin + H2O -> diacetin + acetate (low activity) [Kojima 2003]; tributyrin + H2O -> dibutyrin + butyrate (best substrate) [Kojima 2003]; tricaprin + H2O -> dicaprin + caprate (best substrate) [Kojima 2003]; tricaproin + H2O -> dicaproin + caproate (best substrate) [Kojima 2003]; tricaprylin + H2O -> dicaprylin + caprylate (best substrate) [Kojima 2003]; trilaurin + H2O -> dilaurin + laurate [Kojima 2003]; trimyristin + H2O -> dimyristin + myristate (low activity) [Kojima 2003]; triolein + H2O -> diolein + oleate (cleaves mainly 1,3-ester bonds, and to a lesser extent the 2-position ester bond) [Kojima 2003]; tripalmitin + H2O -> dipalmitin + palmitate (low activity) [Kojima 2003]; tristearin + H2O -> distearin + stearate [Kojima 2003]; (3aR,6aS)-2-oxo-3,3a,4,6a-tetrahydro-2H-cyclopenta[b]furan-3-yl acetate + H2O -> (3S,3aR,6aS)-2-oxo-3,3a,4,6a-tetrahydro-2H-cyclopenta[b]furan-3-yl acetate + (3R,3aS,6aS)-3-hydroxy-3,3a,4,6a-tetrahydro-2H-cyclopenta[b]furan-2-one + acetate [MacKeith R.A.; McCague R.; Olivo H.F.; Roberts S.M.; Taylor S.J.; Xiong H. 1994]
Substrates and products in Pseudomonas fluorescens: tributyrin + H2O -> dibutyrin + butyrate [Duong 1994]; 4-nitrophenyl caprate + H2O -> 4-nitrophenol + caprate [Luo 2006]; LipB68 performs the enantioselective acylation of racemic alcohols, e.g. toluene, and effectively catalyzes the transesterification of both alpha-phenylethanol and alpha-phenylpropanol at 20°C with high enantioselectivity, overview [Luo 2006]; (+-)-2-hydroxy-4-phenylbutyric acid ethyl ester + H2O -> ? (enantioselectivity of the immobilized enzyme in this reaction is increased 40fold by presence of 0.1% CTAB) [Fernandez-Lorente 2007]; high linoleic sunflower oil + H2O -> ? [Utsugi 2009]; high oleic sunflower oil + H2O -> ? [Utsugi 2009]; (5R,6R)-6-hydroxy-5,6-dihydro-1,10-phenanthrolin-5-yl acetate + vinyl acetate -> (5S,6S)-6-hydroxy-5,6-dihydro-1,10-phenanthrolin-5-yl acetate + (5R,6R)-5,6-dihydro-1,10-phenanthroline-5,6-diyl diacetate + ethenol [Sanfilippo 2008]; 6-azido-5,6-dihydro-1,10-phenanthrolin-5-ol + vinyl acetate -> (5S,6S)-6-azido-5,6-dihydro-1,10-phenanthrolin-5-ol + (5R,6R)-6-azido-5,6-dihydro-1,10-phenanthrolin-5-yl acetate + ethenol [Sanfilippo 2008]
Metals and ions in Pseudomonas fluorescens: BaCl2 (increases activity) [Sugiura 1977]; Ca2+ (CaCl2 increases activity) [Sugiura 1977]; Ca2+ (1.12fold activation at 1 mM, 1.36fold activation at 3 mM, 1.51fold activation at 10 mM) [Kojima 2003]; K+ (slight activation) [Kojima 2003]; Ca2+ (activates the recombinant refolded enzyme, induces secondary structural changes, confers resistance to denaturation by guanidinium hydrochloride and to inactivation by DMSO and trifluoroethanol, Ca2+ is important for structural stability of the enzyme) [Kim 2005]
Activators (+) in Pseudomonas fluorescens: tributyrin induces the extracellular enzyme [Duong 1994]; CTAB (PFL immobilized on glyoxyl and BrCN agarose is activates 8fold at 0.01% CTAB) [Fernandez-Lorente 2007]; detergents mediate hyperactivation, effect of the detergents is to shift the conformational equilibrium of lipases toward the open form [Fernandez-Lorente 2007]
Inhibitors (-) in Pseudomonas fluorescens: Fe3+ (FeCl3, partial) [Sugiura 1977]; Iodine [Sugiura 1977]; N-bromosuccinimide [Sugiura 1977]; 4-(2-aminoethyl)benzenesulfonyl fluoride hydrochloride (the presence of detergents, e.g. SDS, CTAB, Triton X-100, or Triton X-45, permits the inhibition of lipase by irreversible covalent inhibitors, e.g. 4-(2-aminoethyl)benzenesulfonyl fluoride hydrochloride, AEBSF, while the enzyme, in the absence of detergent, is not inhibited by these irreversible inhibitors) [Fernandez-Lorente 2007]
Specific activity in Pseudomonas fluorescens: 9854 µmol/min/mg (purified enzyme) [Kojima 2003]; activities of the extra- and the intracellular enzyme forms in strain B52 [Duong 1994]; 9264 µmol/min/mg (purified refolded recombinant enzyme) [Kim 2005]; activities of the enzyme immobilized on glyoxyl-agarose and on BrCN agarose, overview [Fernandez-Lorente 2007]
Localisation in Pseudomonas fluorescens: extracellular [Jไger 1995]; extracellular (lipase has a C-terminal secretion signal and is secreted by a three-component bacterial ABC-exporter system, mechanism) [Duong 1994]; intracellular [Duong 1994]
Source tissue in Pseudomonas fluorescens: culture condition:tributyrin-grown cell [Duong 1994]; commercial preparation [Fernandez-Lorente 2007]
Variants in Pseudomonas fluorescens: immobilization of the enzyme on glyoxyl-agarose at pH 10.0 and 25°C and on BrCN agarose, overview [Fernandez-Lorente 2007]
Subunits in Pseudomonas fluorescens: x * 48000, recombinant enzyme, SDS-PAGE [Jไger 1995]; x * 64000, SDS-PAGE [Kojima 2003]; extracellular lipase contains a C-terminal secretion signal, but bo N-terminal signal sequence [Duong 1994]; Ca2+ induces secondary structural changes, Ca2+ is important for structural stability of the enzyme [Kim 2005]
Molecular weight in Pseudomonas fluorescens: 32000 Da (gel filtration) [Sugiura 1977]; 48000 Da (x * 48000, recombinant enzyme, SDS-PAGE) [Jไger 1995]; 64000 Da (gel filtration) [Kojima 2003]
pH optimum in Pseudomonas fluorescens: 7 [Sugiura 1977, MacKeith R.A.; McCague R.; Olivo H.F.; Roberts S.M.; Taylor S.J.; Xiong H. 1994]; 8.5 [Kojima 2003]; 8 (assay at) [Kim 2005, Luo 2006]; 7 (assay at) [Fernandez-Lorente 2007]; 8 [Utsugi 2009]
Temperature optimum in Pseudomonas fluorescens: 50-55 °C [Sugiura 1977]; 45 °C [Kojima 2003]; 25 °C [MacKeith R.A.; McCague R.; Olivo H.F.; Roberts S.M.; Taylor S.J.; Xiong H. 1994]; 20 °C [Luo 2006]; 25 °C (assay at) [Fernandez-Lorente 2007]; 55 °C [Utsugi 2009]
Temperature range in Pseudomonas fluorescens: 5-50 °C (temperature profile, overview) [Luo 2006]
pI in Pseudomonas fluorescens: 4.7-4.8 (isoelectric focusing) [Kojima 2003]
pH stability in Pseudomonas fluorescens: 5-11 (37°C, 60 min, less than 20% loss of activity) [Sugiura 1977]
Thermal stability in Pseudomonas fluorescens: 37 °C (pH 5.0-11.0, 60 min, stable) [Sugiura 1977]; 40 °C (pH 7.0, 30 min, stable up to) [Sugiura 1977]; 40 °C (70°C, stable for 60 min, in presence of 0.1% Triton X-100) [Kojima 2003]
Stability in Pseudomonas fluorescens: Ca2+ is important for structural stability of the enzyme [Kim 2005]
Cloning in Pseudomonas fluorescens: functional expression of extracellular enzyme in Pseudomonas aeruginosa strains PAO25 and PAO25 ME3, secretion of recombinant enzyme [Duong 1994]; overexpression in Escherichia coli strain BL21 in inclusion bodies [Kim 2005]; gene lipB68, DNA and amino acid sequence determination and analysis, subcloning in Escherichia coli strain DH5alpha, expression in Escherichia coli strain BL21(DE3) inclusion bodies [Luo 2006]
Purification in Pseudomonas fluorescens: recombinant enzyme [Jไger 1995]; 24.3fold [Kojima 2003]; recombinant refolded enzyme 2.5fold from Escherichia coli strain BL21 by gel filtration and ion exchange chromatography [Kim 2005]; recombinant LipB68 protein from Escherichia coli strain BL21(DE3) after solubilization from inclusion bodies, to 95% purity [Luo 2006]
Renaturation in Pseudomonas fluorescens: solubilized recombinant enzyme from inclusion bodies after expression in Escherichia coli is refolded by refolding buffer incubation overnight and gel filtration at 4°C, overview [Kim 2005]; recombinant LipB68 from Escherichia coli inclusion bodies by 8 M urea and subsequent dialysis, 25 mM Tris-HCl, pH 8.0 [Luo 2006]
Application in Pseudomonas fluorescens: synthesis (useful in application to the processing of industrial fats and oils containing eicosapentanoic acid and docosahexaenoic acid, such as fish oil splitting) [Kojima 2003]; synthesis (production of (-)-4-endo-hydroxy-2-oxabicyclo[3.3.0]oct-7-en-3-one, which is an intermediate for the anti-HIV agent carbovir) [MacKeith R.A.; McCague R.; Olivo H.F.; Roberts S.M.; Taylor S.J.; Xiong H. 1994]; LipB68 acts as biocatalysts in biodiesel production and produces biodiesel with a yield of 92% after 12 h, at the lowest temperature of 20°C, catalyzing the transesterification reaction of biodiesel production, thus LipB68 represents a highly competitive energy-saving biocatalyst [Luo 2006]
Names used in Pseudomonas fluorescens: lipase [Jไger 1995, Kojima 2003, Duong 1994, Kim 2005]; LipB68 [Luo 2006]; the enzyme is a member of lipase subfamily I.3 [Luo 2006]; psychrophilic lipase [Luo 2006]; PFL [Fernandez-Lorente 2007]; lipase AK [Utsugi 2009, Sanfilippo 2008]

References:
[Sugiura 1977] Sugiura, M.; Oikawa, T.; Hirano, K.; Inukai, T. Purification, crystallization and properties of triacylglycerol lipase from Pseudomonas fluorescens (1977), Biochim. Biophys. Acta, 488, 353-358.
[Jไger 1995] Jไger, K.E.; Steinbuechel, A.; Jendrossek, D. Substrate specificities of bacterial polyhydroxyalkanoate depolymerases and lipases: bacterial lipases hydolyze poly(omega-hydroxyalkanoates) (1995), Appl. Environ. Microbiol., 61, 3113-3118.
[Amada 2000] Amada, K.; Haruki, M.; Imanaka, T.; Morikawa, M.; Kanaya, S. Overproduction in Escherichia coli, purification and characterization of a family I.3 lipase from Pseudomonas sp. MIS38 (2000), Biochim. Biophys. Acta, 1478, 201-210.
[Kim 2000] Kim, M.H.; Kim, H.K.; Lee, J.K.; Park, S.Y.; Oh, T.K. Thermostable lipase of Bacillus stearothermophilus: high-level production, purification, and calcium-dependent thermostability (2000), Biosci. Biotechnol. Biochem., 64, 280-286.
[Sharma 2001] Sharma, R.; Chisti, Y.; Banerjee, U.C. Production, purification, characterization, and applications of lipases (2001), Biotechnol. Adv., 19, 627-662.
[Rathi 2000] Rathi, P.; Bradoo, S.; Saxena, R.K.; Gupta, R. A hyper-thermostable, alkaline lipase from Pseudomonas sp. with the property of thermal activation (2000), Biotechnol. Lett., 22, 495-498.
[Kojima 2003] Kojima, Y.; Shimizu, S. Purification and characterization of the lipase from Pseudomonas fluorescens HU380 (2003), J. Biosci. Bioeng., 96, 219-226.
[An 2003] An, S.Y.; Kim, S.W.; Choi, Y.L.; Cho, Y.S.; Joo, W.H.; Lee, Y.C. Cloning, expression in Escherichia coli, and enzymatic properties of a lipase from Pseudomonas sp. SW-3 (2003), J. Microbiol., 41, 95-101.
[Kambourova 2003] Kambourova, M.; Kirilova, N.; Mandeva, R.; Derekova, A. Purification and properties of thermostable lipase from a thermophilic Bacillus stearothermophilus MC7 (2003), J. Mol. Catal. B, 22, 307-313.
[Sinchaikul 2001] Sinchaikul, S.; Sookkheo, B.; Phutrakul, S.; Pan, F.M.; Chen, S.T. Optimization of a thermostable lipase from Bacillus stearothermophilus P1: overexpression, purification, and characterization (2001), Protein Expr. Purif., 22, 388-398.
[MacKeith R.A.; McCague R.; Olivo H.F.; Roberts S.M.; Taylor S.J.; Xiong H. 1994] MacKeith R.A.; McCague R.; Olivo H.F.; Roberts S.M.; Taylor S.J.; Xiong H. Enzyme-catalysed kinetic resolution of 4-endo-hydroxy-2-oxabicyclo[3.3.0]oct-7-en-3-one and employment of the pure enantiomers for the synthesis of anti-viral and hypocholesteremic agents (1994), Bioorg. Med. Chem., 2, 387-394.
[Duong 1994] Duong, F.; Soscia, C.; Lazdunski, A.; Murgier, M. The Pseudomonas fluorescens lipase has a C-terminal secretion signal and is secreted by a three-component bacterial ABC-exporter system (1994), Mol. Microbiol., 11, 1117-1126.
[Kim 2005] Kim, K.R.; Kwon, D.Y.; Yoon, S.H.; Kim, W.Y.; Kim, K.H. Purification, refolding, and characterization of recombinant Pseudomonas fluorescens lipase (2005), Protein Expr. Purif., 39, 124-129.
[Li 2005] Li, H.; Zhang, X. Characterization of thermostable lipase from thermophilic Geobacillus sp. TW1 (2005), Protein Expr. Purif., 42, 153-159.
[Luo 2006] Luo, Y.; Zheng, Y.; Jiang, Z.; Ma, Y.; Wei, D. A novel psychrophilic lipase from Pseudomonas fluorescens with unique property in chiral resolution and biodiesel production via transesterification (2006), Appl. Microbiol. Biotechnol., 73, 349-355.
[Fernandez-Lorente 2007] Fernandez-Lorente, G.; Palomo, J.M.; Cabrera, Z.; Fernandez-Lafuente, R.; Guisan, J.M. Improved catalytic properties of immobilized lipases by the presence of very low concentrations of detergents in the reaction medium (2007), Biotechnol. Bioeng., 97, 242-250.
[Joseph 2008] Joseph, B.; Ramteke, P.W.; Thomas, G. Cold active microbial lipases: some hot issues and recent developments (2008), Biotechnol. Adv., 26, 457-470.
[Utsugi 2009] Utsugi, A.; Kanda, A.; Hara, S. Lipase specificity in the transacylation of triacylglycerin (2009), J. Oleo Sci., 58, 123-132.
[Abada 2008] Abada, E.A. Production and characterization of a mesophilic lipase isolated from Bacillus stearothermophilus AB-1 (2008), Pak. J. Biol. Sci., 11, 1100-1106.
[Kuwahara 2008] Kuwahara, K.; Angkawidjaja, C.; Matsumura, H.; Koga, Y.; Takano, K.; Kanaya, S. Importance of the Ca2+-binding sites in the N-catalytic domain of a family I.3 lipase for activity and stability (2008), Protein Eng. Des. Sel., 21, 737-744.
[Abedi Karjiban 2009] Abedi Karjiban, R.; Abdul Rahman, M.B.; Basri, M.; Salleh, A.B.; Jacobs, D.; Abdul Wahab, H. Molecular dynamics study of the structure, flexibility and dynamics of thermostable L1 lipase at high temperatures (2009), Protein J., 28, 14-23.
[Sanfilippo 2008] Sanfilippo, C.; Nicolosi, G. Lipase-catalyzed kinetic resolution as the key step in the synthesis of a new class of optically active 5,6-trans-9,10-dihydrophenanthroline derivatives (2008), Tetrahedron Asymmetry, 19, 2171-2176.